RBM19: innate immunity interactions
Curated in InnateDB. Organism: Homo sapiens.

- ZC3H3 interacts with RBM19 (physical association). anti bait coimmunoprecipitation, epithelial cell, embryonic kidney cell line, PMID 26186194